Fam241b (MGI:MGI:1917144)
GO-CAM causal activity model. Organism: Mus musculus.

Annotated activities:
- Fam241b has no recorded biological process [GO_REF:0000015]
- Fam241b has protein binding; input Arl6ip5 [PMID 11591653]
- Fam241b has protein binding; input Nipa2 [PMID 11591653]
- Fam241b has protein binding; input Caml [PMID 11591653]
- Fam241b has protein binding; input Matn1 [PMID 11591653]
- Fam241b has protein binding; input Mospd3 [PMID 11591653]